Pathway figure: Wnt signaling in breast cancer drug resistance
Paper: Wnt signaling in breast cancer: biological mechanisms, challenges and opportunities. Xiufang Xu, et al. Mol Cancer. 2020;19:165. PMC7686704, F8
Candidate Homo sapiens genes, from OCR of the figure and alias matching: CYP1A2, CYP2C9, CYP2C19, CYP3A4, CYP3A5, CYP2B6, CYP2D6, ABCB1, ABCG2, CTNNB1

Caption: Wnt signaling in breast cancer drug resistance. a Wnt signaling-induced tumoral heterogeneity involves the drug resistance of breast cancer. b The APC transporters P-gp (encoded by ABCB1) and BCRP (encoded by ABCG2), which are involved in drug efflux, are targets of Wnt signaling in breast cancer. c Wnt signaling involves endocrine resistance in breast cancer. The thickness of the arrow represents the relative contribution of each pathway to the overall oxidation of tamoxifen (adapted from [])
